D-alanine degradation in Paracoccus denitrificans (strain Pd 1222)

Class: Amino-acid degradation

Sub-pathway: NH(3) and pyruvate from D-alanine
Step 1 of 1: D-amino acid dehydrogenase, gene dadA (Pden_0804), UniProt A1B072, EC 1.4.99.-
  a D-alpha-amino acid + A + H2O = a 2-oxocarboxylate + AH2 + NH4(+) [RHEA:18125]
  Cofactors: FAD
